Organism: Homo sapiens

Complexes listed under this subunit:
1. [this subunit] x2 [PDB; PDB:2pmy, PDB:2p5s]

Subunit: RASEF